Regulated operon: alkA
Species: Bacillus subtilis 168
Database: DBTBS 4.1

Genes
Genes Synonyms Direction Genome position Function COG ID
alkA
- 202547..203458 COG0122L

Operon evidence: Northern blotting (1.5 kb transcript); upstream and downstream genes are on the opposite strand
Reference: Morohoshi F, et al. (1993), BSORF

Promoters

Binding factor Regulation Location Absolute position Binding seq.(cis-element) Experimental evidence
AdaA Positive -58:-13 203520..203565 AGAATGTAATAGCAAGATAACAAAATGAGTAAAGATGATTATGTGA Morohoshi F, et al. (1993): FT
SigA Promoter -47:+18 203490..203554 GCAAGATAACAAAATGAGTAAAGATGATTATGTGATAAACTAATTTCAACCAGCGTGAGTTTTCT Morohoshi F, et al. (1993): PE, dinucleotide primer experiment

Terminator

No Data
